Organism: Homo sapiens
Assembly: Heterohexamer

Components:
1. MAT2A (S-adenosylmethionine synthase isoform type-2, UniProt P31153), 3 copies
2. MAT2B (Methionine adenosyltransferase 2 subunit beta, UniProt Q9NZL9), 1 copy

EC: 2.5.1.6
Rhea reactions: RHEA:21080
Reactome: R-HSA-353576
PDB structures: 4ktt, 4ndn, 4ktv
Evidence: physical interaction evidence used in manual assertion (ECO:0000353); intact:EBI-10624876
References: PMID 25075345

Complex: S-adenosylmethionine synthase, MAT2A-MAT2B variant
Complex Portal accession: CPX-948
Also called: AdoMet synthetase complex

Catalyzes the formation of S-adenosylmethionine from methionine and ATP. The reaction comprises of two steps that are both catalyzed by the same enzyme: formation of S-adenosylmethionine (AdoMet) and triphosphate, and subsequent hydrolysis of the triphosphate. The complex is present in nearly all tissues and is thought to be essential in providing the necessary SAM flux for methylation of DNA and various proteins including histones. The Vmax of the MAT2A-2A complex is three- to four fold higher than the MAT2A heterotetramer (CPX-3168).

Properties: The complex has four active sites located at the interface of the MAT2Adimers. MAT2B interacts with MAT2A through the insertion of its C-terminal tail into a cavity created at the interface of the MAT2A dimer. The reaction is initiated by the sulfur atom of the methionine which carries a nucleophilic attack against the C5′ atom of ATP followed by the hydrolysis of the tripolyphosphate.

Gene Ontology: methionine adenosyltransferase complex (GO:0048269); S-adenosylmethionine biosynthetic process (GO:0006556); methionine adenosyltransferase activity (GO:0004478); ATP binding (GO:0005524)